tp63 (ZFIN:ZDB-GENE-030819-1)
GO-CAM causal activity model. Organism: Danio rerio.

Annotated activities:
- tp63 has DNA binding; input bbc3 [physical interaction: PMID 21920315]
- tp63 acts causally upstream of or within negative regulation of DNA-templated transcription [direct assay: PMID 12015968]
- tp63 acts causally upstream of or within intrinsic apoptotic signaling pathway in response to endoplasmic reticulum stress [mutant phenotype: PMID 21920315]
- tp63 acts causally upstream of or within epidermis morphogenesis [mutant phenotype: PMID 24415949]
Other statements:
- tp63 (located in nucleus) [direct assay: PMID 19757382]